gallate degradation I

4 reactions in ModelSEED biochemistry, ordered through shared intermediates.

1. 4-carboxy-4-hydroxy-2-oxoadipate oxaloacetate-lyase (pyruvate-forming) (rxn00255): 4-Carboxy-4-hydroxy-2-oxoadipate <=> Pyruvate + Oxaloacetate. EC 4.1.3.17; dG'0 3.2 +/- 0.7 kcal/mol (eQuilibrator)
2. R04399 (rxn03050): 4-Carboxy-4-hydroxy-2-oxoadipate <=> H2O + 4-Carboxy-2-hydroxy-cis,cis-muconate. EC 4.2.1.-, 4.2.1.83; dG'0 5.4 +/- 0.5 kcal/mol (eQuilibrator)
3. 4-oxalomesaconate keto-enol-isomerase (rxn16552): 4-Oxalomesaconate <=> 4-Carboxy-2-hydroxy-cis,cis-muconate. EC 5.3.2.8, 5.3.3.16; dG'0 3.9 +/- 0.2 kcal/mol (eQuilibrator)
4. gallate:oxygen oxidoreductase (rxn16409): O2 + Gallate => 2 H+ + 4-Oxalomesaconate. EC 1.13.11.57

Classes: Gallate Degradation; Aromatic Compound Degradation; Degradation/Utilization/Assimilation

Contained in: syringate degradation